MNXR173683: (S)-Cyanohydrin lyase (cyanide forming)

Reaction: an aldehyde (MNXM277) + hydrogen cyanide (MNXM727657) = (S)-Hydroxynitrile (MNXM728225)
Not balanced or not checked.
EC numbers: 4.1.2.47 ((S)-hydroxynitrile lyase)

The same reaction in each source database:
- ModelSEED rxn16200 ((S)-Cyanohydrin lyase (cyanide forming); R09359): H+ + (S)-Hydroxynitrile = HCN + RCHO
